EC 2.4.1.228: lactosylceramide 4-alpha-galactosyltransferase (BRENDA)
Reaction: UDP-alpha-D-galactose + beta-D-galactosyl-(1->4)-beta-D-glucosyl-(1<->1)-ceramide = UDP + alpha-D-galactosyl-(1->4)-beta-D-galactosyl-(1->4)-beta-D-glucosyl-(1<->1)-ceramide
Class: Transferases > Glycosyltransferases > Hexosyltransferases
Synonyms: A4GalT, alpha 1-4 galactosyltransferase, alpha1,4-galactosyltransferase, alpha1,4Gal-T, blood group P1 synthase, Gal-beta1-4Glcbeta1-Cer alpha1,4-galactosyltransferase, galactosyltransferase, uridine diphosphogalactose-lactosylceramide, galactosyltransferase, uridine diphosphogalactose-lactosylceramide alpha1-4-, Gb3 galactosyltransferase, GB3 synthase, Gb3/CD77 synthase, Gb3Cer synthase, Gb3S, GCS, globotetraosyl ceramide synthase, globotriaosylceramide synthase, globotriaosylceramide/CD77 synthase, glucosylceramide synthase, histo-blood group Pk antigen synthase, histo-blood group Pk UDP-galactose, lactosylceramide 4-alpha-galactosyltransferase, lactosylceramide alpha1,4-galactosyltransferase, lactosylceramide alpha1,4galactosyltransferase, Pk synthase, UDP-galactose-lactosylceramide galactosyltransferase, UDP-galactose:beta-D-galactosyl-beta-1-R 4-alpha-D-galactosyltransferase, UDP-galactose:lactosylceramide alpha-galactosyltransferase, UDP-galactose:lactosylceramide alpha1-4-galactosyltransferase
KEGG pathways: Glycosphingolipid biosynthesis - globo and isoglobo series
MetaCyc pathways: globo-series glycosphingolipids biosynthesis

Protein in Homo sapiens: studied in [Bailly 1986, Iizuka 1986, Iwamura 2003, Okuda 2008, Shin 2009, Okuda 2009, Ramkumar 2009, Shiozuka 2011, Yamaji 2010, Tyler 2015]; NTERA-2 cl.D1 cells, a cloned EC subline of the teratocarcinoma cell line TERA-2, during retinoic acid induced differentiation, Burkitt lymphoma Ramos cells [Chen 1989]; leukaemia-myeloid cell lines: K562, KG-1, HL-60, and THP-1, lymphoma-lymphoid cell lines: Reh, Daudi, Raji, RPMI 8226, CCRF-CEM, and MOLT-4 [Stults 1995]; melanoma cell line SK-MEL-37 [Kojima 2000]; A4GALT (Q9NPC4) [Steffensen 2000, Schweppe 2008, Jacob 2018, Kaczmarek 2016b, Lv 2019, Kaczmarek 2018]; A4GALT (Q9NPC4) (gene A4GALT) [Suchanowska 2012, Kaczmarek 2016a]
Natural substrates and products in Homo sapiens: UDP-galactose + beta-D-galactosyl-(1-4)-D-glucosylceramide -> UDP + alpha-D-galactosyl-(1-4)-beta-D-galactosyl-(1-4)-D-glucosylceramide [Bailly 1986, Iizuka 1986, Chen 1989, Stults 1995, Kojima 2000]; UDP-galactose + beta-D-galactosyl-(1,4)-D-glucosylceramide -> UDP + alpha-D-galactosyl-(1,4)-beta-D-galactosyl-(1,4)-D-glucosylceramide [Iwamura 2003]; UDP-galactose + beta-D-galactosyl-(1,4)-N-acetyl-beta-D-glucosaminyl-alpha-D-galactosyl-(1,4)-beta-D-glucosylceramide -> UDP + alpha-D-galactosyl-(1,4)-beta-D-galactosyl-(1,4)-N-acetyl-beta-D-glucosaminyl-alpha-D-galactosyl-(1,4)-beta-D-glucosylceramide (P1 antigen synthesis) [Iwamura 2003]; UDP-galactose + beta-D-galactosyl-(1-4)-D-glucosyl-(1-1)-ceramide -> UDP + alpha-D-galactosyl-(1-4)-beta-D-galactosyl-(1-4)-D-glucosyl-(1-1)-ceramide [Okuda 2008, Schweppe 2008]; UDP-galactose + lactosylceramide -> UDP + globotriaosylceramide [Okuda 2009, Ramkumar 2009]; globotriaosylceramide, Gb3, is synthesized from lactosylceramide by alpha1,4-galactosyltransferase Gb3/CD77 synthase [Yamaji 2010]
Substrates and products in Homo sapiens: UDP-galactose + lactose -> ? [Bailly 1986]; UDP-galactose + lactosylceramide -> UDP + globotriaosylceramide (UDP-galactose is the sole sugar donor) [Bailly 1986]; UDP-galactose + lactosylceramide -> UDP + globotriaosylceramide (in the small p cells in vitro only) [Iizuka 1986]; UDP-galactose + lactosylceramide -> UDP + globotriaosylceramide (reduction of enzyme activity following retinoic acid induced differentiation) [Chen 1989]; UDP-galactose + lactosylceramide -> UDP + globotriaosylceramide [Stults 1995, Kojima 2000, Shin 2009]; UDP-galactose + galactosylceramide -> ? [Kojima 2000]; substrate specificity [Iwamura 2003]; the consensus enzyme synthesizes both the Pk and P1 antigens, while its p.Q211E variant additionally synthesizes the NOR antigen [Kaczmarek 2016a]; UDP-Gal + Galbeta1,4Glc-PAA -> UDP + ? (i.e. Lac-PAA, precursor to Pk) [Kaczmarek 2016a]; UDP-Gal + Galbeta1,4GlcNAcbeta1,3Galbeta1,4Glc-PAA -> UDP + ? (i.e. nLc4-PAA, precursor to P1) [Kaczmarek 2016a]; UDP-Gal + GalNAcbeta1,3Galalpha1,4Galbeta1,4Glc-PAA -> UDP + ? (i.e. Gbeta4-PAA, precursor to NOR1) [Kaczmarek 2016a]
Metals and ions in Homo sapiens: Mn2+ [Bailly 1986, Iizuka 1986, Chen 1989, Kojima 2000]; Mn2+ (THP-1 cells) [Stults 1995]; Mn2+ (required) [Kaczmarek 2016a]
Activators (+) in Homo sapiens: LPS [Okuda 2008]; TNF-alpha [Okuda 2008]; transcriptional factor Sp1 [Okuda 2008]; tumour stress activation of glucosylceramide synthase [Tyler 2015]
Inhibitors (-) in Homo sapiens: 2-deoxy-D-glucose (inhibits the Gb3S promoter activity in dose dependent manner) [Okuda 2008]; mithramycin A (inhibits the Gb3S promoter activity in dose dependent manner) [Okuda 2008]; streptozotocin (inhibits the Gb3S promoter activity in dose dependent manner) [Okuda 2008]; phenyl-2-palmitylamino-3-pyrrolidino-1-propanol [Ramkumar 2009]; DL-threo-1-phenyl-2-palmitoylamino-3-morpholino-1-propanol (i.e. PPMP, a glycosphingolipid synthesis inhibitor) [Tyler 2015]
KM in Homo sapiens: 0.0013 mM for lactosylceramide [Stults 1995]; 0.52 mM for UDP-galactose [Stults 1995]; 0.0545 mM for lactosylceramide [Kojima 2000]; 0.132 mM for UDP-galactose [Kojima 2000]
Specific activity in Homo sapiens: 0.0000001 µmol/min/mg (lactosylceramide as acceptor) [Kojima 2000]; cloned enzyme encodes exclusive Pk alpha-4-galactosyltransferase activity [Steffensen 2000]
Function in Homo sapiens: malfunction (the inhibitory effect of 1-deoxygalactonojirimycin on alpha-galactosidase A activity causes Gb3 accumulation in G3S/COS-7 cells. Fabry disease is a lysosomal storage disorder caused by an alpha-galactosidase A deficiency and resulting in the accumulation of glycosphingolipids, predominantly globotriaosylceramide) [Shiozuka 2011]; overexpression of Gb3 synthase in transgenic TgG3S mice, phenotype, overview. Age-related increase in the kidney Gb3 content in TgG3S(+/-)M(+/-)/KO mice, while neither the Gb3 content in the heart nor the alpha-galactosidase A activity in the heart or kidney change during this time [Shiozuka 2011]; malfunction (overexpression of the truncated form of N-methyl-D-asparate-associated protein 1, GRINA-C, and some members of the full-length TMBIM family, including FAS inhibitory molecule 2, reduces Gb3, leading to accumulation of lactosylceramide. The change of glycolipid composition is restored by overexpression of Gb3 synthase, although the mRNA level of Gb3 synthase is unchanged. GRINA-C is associated with Gb3 synthase. Reduction of only the mature form of Gb3 synthase by the expression of GRINA-C is restored by addition of lysosome inhibitors, reduction of Gb3 synthase after overexpression through increased lysosomal degenaration. Phenotypes, overview) [Yamaji 2010]; physiological function (globotriaosylceramide, Gb3, synthesized from lactosylceramide by alpha1,4-galactosyltransferase Gb3/CD77 synthase, is a well known receptor for Shiga toxin, Stx, produced by enterohemorrhagic Escherichia coli and Shigella dysenteriae) [Yamaji 2010]; the naturally occuring mutation Q211E enables the Gb3/CD77 synthase mutant to synthesize unique globoside (Gb4Cer) NOR derivatives, overview. The NOR antigen appears as a result of the C631G mutation in the gene encoding Gb3/CD77 synthase. Expression of NOR antigen is correlated with expression of the P1 antigen [Suchanowska 2012]; physiological function (the enzyme is involved in the biosynthesis of unique globoside (Gb4Cer) derivatives, NOR1, NORint, and NOR2, in which Gal(alpha1-4), GalNAc(beta1-3)Gal(alpha1-4), and Gal(alpha1-4)GalNAc(beta1-3)Gal(alpha1-4), respectively, are linked to the terminal GalNAc residue of Gb4Cer, transfer of Gal to GalNAc, overview) [Suchanowska 2012]; physiological function (the enzyme catalyzes the synthesis of Gal(alpha1-4)Gal moiety in globotriaosylceramide (Gb3Cer, CD77, Pk blood group antigen), a glycosphingolipid of the globo series) [Kaczmarek 2016a]
Function in Homo sapiens: malfunction (effect of GCS inhibitor DL-threo-1-phenyl-2-palmitoylamino-3-morpholino-1-propanol and multidrug resistance 1/P-glycoprotein, MDR1, pump inhibitor cyclosporin A on expression and cisplatin cytotoxicity. Enzyme inhibition potentiates cisplatin cytotoxicity in H1299 cells and abolishes cell surface globotriaosylceramide (Gb3) expression of resistant cells) [Tyler 2015]; physiological function (Ceramide increases in response to chemotherapy, leading to proliferation arrest and apoptosis. A tumour stress activation of glucosylceramide synthase follows to eliminate ceramide by formation of glycosphingolipids (GSLs) such as globotriaosylceramide (Gb3), the functional receptor of verotoxin-1) [Tyler 2015]; malfunction (deletion of A4GALT significantly increases the number of extravasated cells and more clusters are formed as compared with parental cells. The deletion of A4GALT leads to increased cell motility and invasiveness in vitro as well as in vivo, features commonly accompanied with epithelial-to-mesenchymal transition) [Jacob 2018]; physiological function (the A4GALT gene encodes the alpha1-4 galactosyltransferase, a key enzyme responsible for synthesis of globoside glycosphingolipids. Globo series-related genes, and in particular, A4GALT, are elevated in epithelial cancer cells and associated with improved patient's outcome) [Jacob 2018]; metabolism (the enzyme is responsible for biosynthesis of Gal(alpha1-4)Gal moiety in Gb3 (CD77, Pk antigen) and P1 glycosphingolipids) [Kaczmarek 2016b]; malfunction (habitual abortion in a Chinese woman is caused by the synonymous 903C>G mutation in the A4GALT gene. The synonymous mutation of 903C>G in the A4GALT gene causes the p phenotype in P1Pk blood system and it is the in vivo anti-PP1Pk antibody of the patient that causes habitual abortion) [Lv 2019]; metabolism (single nucleotide polymorphisms in A4GALT spur extra products of the human Gb3/CD77 synthase and underlie the P1PK blood group system) [Kaczmarek 2018]
Expression in Homo sapiens: down-regulated (10 mM 2-deoxy-D-glucose markedly reduces endogenous globotriaosylceramide synthase mRNA levels, can control globotriaosylceramide biosynthesis through the inhibition of globotriaosylceramide synthase transcription) [Okuda 2009]; up-regulated (globo series-related genes, and in particular, A4GALT, are elevated in epithelial cancer cells and associated with improved patient's outcome) [Jacob 2018]
Localisation in Homo sapiens: microsome [Bailly 1986]; cytoplasm [Iwamura 2003]; membrane [Iwamura 2003]; cell surface [Okuda 2009]; lysosome [Shiozuka 2011, Yamaji 2010]
Source tissue in Homo sapiens: kidney (frozen) [Bailly 1986]; Fanconi anemia lymphoid cell line (blood of a small p subject and a P1 control subject) [Iizuka 1986]; DAUDI cell [Stults 1995]; THP-1, RPMI 8226, Daudi, and Raji cell lines with detectable enzyme activity, no detectable enzyme activity: K562, KG-1, HL-60, Reh, MOLT-4, CCRF-CEM cell lines [Stults 1995]; RAJI cell [Stults 1995]; RPMI-8226 cell [Stults 1995]; THP-1 cell [Stults 1995, Ramkumar 2009]; erythrocyte (lower enzyme level in P2-type erythrocytes, high enzyme level in P1-type erythrocytes, no enzyme activity in p-erythrocytes) [Iwamura 2003]; endothelial cell (endothelial cell surface) [Okuda 2008]; HeLa cell [Okuda 2008, Shin 2009, Yamaji 2010]; kidney [Okuda 2008, Shiozuka 2011]; NCCIT cell [Okuda 2008, Okuda 2009]; SK-MEL-28 cell [Okuda 2008]; EAhy 926 cell [Schweppe 2008]; endothelial cell [Schweppe 2008, Okuda 2009]; human brain microvascular endothelial cell [Schweppe 2008]; HUVEC cell [Schweppe 2008, Okuda 2009]; HLCC cell [Shin 2009]; HML-Gb3 cell [Okuda 2009]; U-87MG cell [Ramkumar 2009]; heart [Shiozuka 2011]; JEG-3 cell (choriocarcinoma cells) [Yamaji 2010]; erythrocyte (rare polyagglutinable NOR erythrocytes) [Suchanowska 2012]; H-1299 cell [Tyler 2015]; carcinoma cell (globo series-related genes, and in particular, A4GALT, are elevated in epithelial cancer cells and associated with improved patient's outcome) [Jacob 2018]
Variants in Homo sapiens: Q211E (naturally occuring mutation enabeling the mutant to synthesize unique globoside (Gb4Cer) NOR derivatives, overview) [Suchanowska 2012]; Q211E (a mutation in the open reading frame, which broadens the enzyme specificity, making it able also to synthesize Gal(alpha1-4)GalNAc moiety, which constitutes the defining terminal disaccharide of the NOR antigen (carried by two glycosphingolipids: NOR1 and NOR2)) [Kaczmarek 2016a]; Q211E (the mutation broadens the enzyme acceptor specificity, so the enzyme can not only attach galactose to another galactose but also to N-acetylgalactosamine. The latter reaction leads to synthesis of NOR antigens, which are glycosphingolipids with terminal Gal(alpha1-4)GalNAc sequence. Cells transfected with vectors encoding Gb3/CD77 synthase with substitutions p. Q211D or p. Q211N do not express Pk, P1 and NOR antigens, suggesting complete loss of enzymatic activity. Thus, amino acid residue at position 211 of Gb3/CD77 synthase is critical for specificity and activity of the enzyme involved in formation of Pk, P1 and NOR antigens) [Kaczmarek 2016b]
Subunits in Homo sapiens: x * 37500, recombinant c-Myc- and His6-tagged fragment A4GALT(130-1059), SDS-PAGE [Kaczmarek 2016a]
Molecular weight in Homo sapiens: 37500 Da (x * 37500, recombinant c-Myc- and His6-tagged fragment A4GALT(130-1059), SDS-PAGE) [Kaczmarek 2016a]
pH optimum in Homo sapiens: 7 (THP-1 cells) [Stults 1995]; 6.3 (about, assay at) [Kaczmarek 2016a]
Temperature optimum in Homo sapiens: 37 °C (enzyme assay) [Bailly 1986, Iizuka 1986, Chen 1989]; 37 °C (assay at) [Kaczmarek 2016a]
Storage in Homo sapiens: 4°C, stable for several weeks in the presence of 20% glycerol [Bailly 1986]; -20°C [Iizuka 1986]; -70°C, however enzyme activity in RPMI 8226 cells destroyed by storage at -70°C [Stults 1995]
Cloning in Homo sapiens: expressed in mouse fibroblast L cells [Kojima 2000]; expressed in insect Namalwa cells [Steffensen 2000]; DNA sequence determination and analysis, functional expression in L-VTR1 cells, the recombinant cells produce high levels of P1 antigen in the cytoplasm with a small amount on the cell surface, expression as fusion protein with protein A secreted to the cell culture medium [Iwamura 2003]; the human Gb3S promoter is cloned and characterized [Okuda 2008]; expression of Gb3 synthase in transgenic TgG3S mice, and overexpression in COS-7 cells [Shiozuka 2011]; expression analysis [Yamaji 2010]; gene A4GALT, a fragment of the A4GALT gene spanning nucleotides 130-1059 of the open reading frame with C or G at position 631 respectively, is cloned in-frame with c-myc and hexahistidine tags and recombinantly expressed in Spodoptera frugiperda Sf9 cells [Kaczmarek 2016a]
Purification in Homo sapiens: recombinant c-Myc- and His6-tagged fragment A4GALT(130-1059) from Spodoptera frugiperda Sf9 cells by nickel affinity chromatography [Kaczmarek 2016a]
Application in Homo sapiens: medicine (verotoxin induces endothelial cell death via the verotoxin receptor globotriaosylceramide, Gb3/CD77, leading to hemolytic uremic syndrome) [Okuda 2008]; medicine (infections caused by Shiga toxin-producing Escherichia coli result in diarrhea, bloody diarrhea, and the hemolytic uremic syndrom, thus, it is important to better understand the pathways of intracellular transport of the toxin and to develop preventive and therapeutic measures for Shiga toxin-mediated diseases) [Schweppe 2008]
Names used in Homo sapiens: alpha1,4Gal-T [Iwamura 2003, Shin 2009]; blood group P1 synthase [Iwamura 2003]; Gb3/CD77 synthase [Iwamura 2003, Okuda 2008, Yamaji 2010, Suchanowska 2012, Kaczmarek 2016a, Kaczmarek 2016b]; alpha1,4-galactosyltransferase [Okuda 2008, Schweppe 2008, Okuda 2009, Shiozuka 2011, Suchanowska 2012, Kaczmarek 2016a]; Gb3S [Okuda 2008, Okuda 2009]; lactosylceramide 4-alpha-galactosyltransferase [Okuda 2008]; lactosylceramide alpha1,4-galactosyltransferase [Okuda 2008]; Gb3Cer synthase [Schweppe 2008]; GB3 synthase [Shin 2009, Okuda 2009, Shiozuka 2011, Yamaji 2010]; globotriaosylceramide synthase [Okuda 2009]; globotetraosyl ceramide synthase [Ramkumar 2009]; A4GalT [Shiozuka 2011, Jacob 2018, Kaczmarek 2016b, Lv 2019, Kaczmarek 2018]; Pk synthase [Kaczmarek 2016a]; GCS [Tyler 2015]; glucosylceramide synthase [Tyler 2015]

Protein in Rattus norvegicus: male Wistar rats [Taniguchi 1985]
Natural substrates and products in Rattus norvegicus: UDP-galactose + beta-D-galactosyl-(1-4)-D-glucosylceramide -> UDP + alpha-D-galactosyl-(1-4)-beta-D-galactosyl-(1-4)-D-glucosylceramide [Taniguchi 1985]
Substrates and products in Rattus norvegicus: no substrates: galactosylceramide, glucosylceramide, neolactotetraose, neolactotetraosylceramide [Taniguchi 1985]; UDP-galactose + lactose -> ? [Taniguchi 1985]; UDP-galactose + lactosylceramide -> UDP + globotriaosylceramide (UDP-galactose is the sole sugar donor) [Taniguchi 1985]
Metals and ions in Rattus norvegicus: Cu2+ (some activity) [Taniguchi 1985]; Mn2+ (a second divalent cation in the enzyme assay can inhibit the enzyme activity) [Taniguchi 1985]; Ni2+ (some activity) [Taniguchi 1985]
KM in Rattus norvegicus: 0.006 mM for lactosylceramide [Taniguchi 1985]; 0.03 mM for UDP-galactose [Taniguchi 1985]
Specific activity in Rattus norvegicus: 0.00458 µmol/min/mg [Taniguchi 1985]
Source tissue in Rattus norvegicus: liver (stored at -80°C until use) [Taniguchi 1985]
Subunits in Rattus norvegicus: dimer (alpha 1 * 65000 + beta 1 * 22000, linked through a disulfide bond, SDS-PAGE) [Taniguchi 1985]
Molecular weight in Rattus norvegicus: 22000 Da (alpha 1 * 65000 + beta 1 * 22000, linked through a disulfide bond, SDS-PAGE) [Taniguchi 1985]; 65000 Da (alpha 1 * 65000 + beta 1 * 22000, linked through a disulfide bond, SDS-PAGE) [Taniguchi 1985]; 90000 Da (corresponding to the Stokes radius of 40 A, gel filtration) [Taniguchi 1985]
pH optimum in Rattus norvegicus: 7.2 [Taniguchi 1985]
pH range in Rattus norvegicus: 6.7-7.4 [Taniguchi 1985]
Temperature optimum in Rattus norvegicus: 37 °C (enzyme assay) [Taniguchi 1985]
Storage in Rattus norvegicus: -20°C, in 20% glycerol, stored at a concentration greater than 0.1 mg/ml without detectable loss of activity upon repeated freezing and thawing for 3 months [Taniguchi 1985]

Protein in Oryctolagus cuniculus: New Zealand White rabbits, 18- to 90-days-old [Mobassaleh 1994]
Natural substrates and products in Oryctolagus cuniculus: UDP-galactose + beta-D-galactosyl-(1-4)-D-glucosylceramide -> UDP + alpha-D-galactosyl-(1-4)-beta-D-galactosyl-(1-4)-D-glucosylceramide [Mobassaleh 1994]
Substrates and products in Oryctolagus cuniculus: UDP-galactose + lactosylceramide -> UDP + globotriaosylceramide [Mobassaleh 1994]
Metals and ions in Oryctolagus cuniculus: Mn2+ [Mobassaleh 1994]
KM in Oryctolagus cuniculus: 0.445 mM for lactosylceramide [Mobassaleh 1994]
Specific activity in Oryctolagus cuniculus: 0.0000247 µmol/min/mg (1.5-days-old animals) [Mobassaleh 1994]; 0.000067 µmol/min/mg (14-days-old animals) [Mobassaleh 1994]; 0.000174 µmol/min/mg (18-days-old animals) [Mobassaleh 1994]; 0.000256 µmol/min/mg (6-months-old animals) [Mobassaleh 1994]
Localisation in Oryctolagus cuniculus: microsome [Mobassaleh 1994]; microvillus (membrane) [Mobassaleh 1994]
Source tissue in Oryctolagus cuniculus: intestine (small intestine) [Mobassaleh 1994]
pH optimum in Oryctolagus cuniculus: 6.5 (MES buffer, 0.25-0.5% sodium cholate) [Mobassaleh 1994]
Temperature optimum in Oryctolagus cuniculus: 37 °C (enzyme assay) [Mobassaleh 1994]

Protein in Mus musculus: studied in [Okuda 2006]
Natural substrates and products in Mus musculus: targeted disruption of Gb3/CD77 synthase gene results in the complete deletion of globo-series glycosphingolipids and loss of sensitivity to verotoxins [Okuda 2006]
Source tissue in Mus musculus: brain (low, but definite, levels of Gb3/CD77 are expressed in the microvascular endothelial cells of the brain cortex) [Okuda 2006]; capillary [Okuda 2006]; pia mater [Okuda 2006]; renal tubule [Okuda 2006]
Names used in Mus musculus: Gb3/CD77 synthase [Okuda 2006]

References:
[Taniguchi 1985] Taniguchi, N.; Yanagisawa, K.; Makita, A.; Naiki, M. Purification and properties of rat liver globotriaosylceramide synthase, UDP-galactose:lactosylceramide alpha1-4-galactosyltransferase (1985), J. Biol. Chem., 260, 4908-4913.
[Bailly 1986] Bailly, P.; Piller, F.; Cartron, J.P.; Leroy, Y.; Fournet, B. Identification of UDP-galactose:lactose (lactosylceramide) alpha-4 and beta-3 galactosyltransferases in human kidney (1986), Biochem. Biophys. Res. Commun., 141, 84-91.
[Iizuka 1986] Iizuka, S.; Chen, S.H.; Yoshida, A. Studies on the human blood group P system: an existence of UDP-Gal: lactosylceramide alpha 1 -> 4 galactosyltransferase in the small p type cells (1986), Biochem. Biophys. Res. Commun., 137, 1187-1195.
[Chen 1989] Chen, C.; Fenderson, B.A.; Andrews, P.W.; Hakomori, S. Glycolipid glycosyltransferases in human embryonal carcinoma cells during retinoic acid induced differentiation (1989), Biochemistry, 28, 2229-2238.
[Stults 1995] Stults, C.L.M.; Larsen, R.D.; Macher, B.A. alpha-1,4Galactosyltransferase activity and Gbeta3Cer expression in human leukemia/lymphoma cell lines (1995), Glycoconj. J., 12, 680-689.
[Mobassaleh 1994] Mobassaleh, M.; Koul, O.; Mishra, K.; McCluer, R.H.; Keusch, G.T. Developmentally regulated Gb3 galactosyltransferase and alpha-galactosidase determine Shiga toxin receptors in intestine (1994), Am. J. Physiol., 267, G618-G624.
[Kojima 2000] Kojima, Y.; Fukumoto, S.; Furukawa, K.; Okajima, T.; Wiels, J.; Yokoyama, K.; Suzuki, Y.; Urano, T.; Ohta, M.; Furukawa, K. Molecular cloning of globotriaosylceramide/CD77 synthase, a glycosyltransferase that initiates the synthesis of Globo series glycosphingolipids (2000), J. Biol. Chem., 275, 15152-15156.
[Steffensen 2000] Steffensen, R.; Carlier, K.; Wiels, J.; Levery, S.B.; Stroud, M.; Cedergren, B.; Sojka, B.N.; Bennett, E.P.; Jersild, C.; Clausen, H. Cloning and expression of the histo-blood group Pk UDP-galactose: Galbeta1-4Glcbeta1-Cer alpha1,4-galactosyltransferase. Molecular genetic basis of the p phenotype (2000), J. Biol. Chem., 275, 16723-16729.
[Iwamura 2003] Iwamura, K.; Furukawa, K.; Uchikawa, M.; Sojka, B.N.; Kojima, Y.; Wiels, J.; Shiku, H.; Urano, T.; Furukawa, K. The blood group P1 synthase gene is identical to the Gb3/CD77 synthase gene: a clue to the solution of the P1/P2/p puzzle (2003), J. Biol. Chem., 278, 44429-44438.
[Okuda 2006] Okuda, T.; Tokuda, N.; Numata, S.; Ito, M.; Ohta, M.; Kawamura, K.; Wiels, J.; Urano, T.; Tajima, O.; Furukawa, K.; Furukawa, K. Targeted disruption of Gb3/CD77 synthase gene resulted in the complete deletion of globo-series glycosphingolipids and loss of sensitivity to verotoxins (2006), J. Biol. Chem., 281, 10230-10235.
[Okuda 2008] Okuda, T.; Nakayama, K.I. Identification and characterization of the human Gb3/CD77 synthase gene promoter (2008), Glycobiology, 18, 1028-1035.
[Schweppe 2008] Schweppe, C.H.; Bielaszewska, M.; Pohlentz, G.; Friedrich, A.W.; Buentemeyer, H.; Alexander Schmidt, M.; Kim, K.S.; Peter-Katalini?, J.; Karch, H.; Muething, J. Glycosphingolipids in vascular endothelial cells: relationship of heterogeneity in Gb3Cer/CD77 receptor expression with differential Shiga toxin 1 cytotoxicity (2008), Glycoconj. J., 25, 291-304.
[Shin 2009] Shin, I.S.; Ishii, S.; Shin, J.S.; Sung, K.I.; Park, B.S.; Jang, H.Y.; Kim, B.W. Globotriaosylceramide (Gb3) content in HeLa cells is correlated to Shiga toxin-induced cytotoxicity and Gb3 synthase expression (2009), BMB Rep., 42, 310-314.
[Okuda 2009] Okuda, T.; Furukawa, K.; Nakayama, K. A novel, promoter-based, target-specific assay identifies 2-deoxy-D-glucose as an inhibitor of globotriaosylceramide biosynthesis (2009), FEBS J., 276, 5191-5202.
[Ramkumar 2009] Ramkumar, S.; Sakac, D.; Binnington, B.; Branch, D.R.; Lingwood, C.A. Induction of HIV-1 resistance: cell susceptibility to infection is an inverse function of globotriaosyl ceramide levels (2009), Glycobiology, 19, 76-82.
[Shiozuka 2011] Shiozuka, C.; Taguchi, A.; Matsuda, J.; Noguchi, Y.; Kunieda, T.; Uchio-Yamada, K.; Yoshioka, H.; Hamanaka, R.; Yano, S.; Yokoyama, S.; Mannen, K.; Kulkarni, A.B.; Furukawa, K.; Ishii, S. Increased globotriaosylceramide levels in a transgenic mouse expressing human alpha1,4-galactosyltransferase and a mouse model for treating Fabry disease (2011), J. Biochem., 149, 161-170.
[Yamaji 2010] Yamaji, T.; Nishikawa, K.; Hanada, K. Transmembrane BAX inhibitor motif containing (TMBIM) family proteins perturbs a trans-Golgi network enzyme, Gb3 synthase, and reduces Gb3 biosynthesis (2010), J. Biol. Chem., 285, 35505-35518.
[Suchanowska 2012] Suchanowska, A.; Kaczmarek, R.; Duk, M.; Lukasiewicz, J.; Smolarek, D.; Majorczyk, E.; Jaskiewicz, E.; Laskowska, A.; Wasniowska, K.; Grodecka, M.; Lisowska, E.; Czerwinski, M. A single point mutation in the gene encoding Gb3/CD77 synthase causes a rare inherited polyagglutination syndrome (2012), J. Biol. Chem., 287, 38220-38230.
[Kaczmarek 2016a] Kaczmarek, R.; Duk, M.; Szymczak, K.; Korchagina, E.; Tyborowska, J.; Mikolajczyk, K.; Bovin, N.; Szewczyk, B.; Jaskiewicz, E.; Czerwinski, M. Human Gb3/CD77 synthase reveals specificity toward two or four different acceptors depending on amino acid at position 211, creating Pk, P1 and NOR blood group antigens (2016), Biochem. Biophys. Res. Commun., 470, 168-174.
[Tyler 2015] Tyler, A.; Johansson, A.; Karlsson, T.; Gudey, S.K.; Braennstroem, T.; Grankvist, K.; Behnam-Motlagh, P. Targeting glucosylceramide synthase induction of cell surface globotriaosylceramide (Gb3) in acquired cisplatin-resistance of lung cancer and malignant pleural mesothelioma cells (2015), Exp. Cell Res., 336, 23-32.
[Jacob 2018] Jacob, F.; Alam, S.; Konantz, M.; Liang, C.Y.; Kohler, R.S.; Everest-Dass, A.V.; Huang, Y.L.; Rimmer, N.; Fedier, A.; Schoetzau, A.; Lopez, M.N.; Packer, N.H.; Lengerke, C.; Heinzelmann-Schwarz, V. Transition of mesenchymal and epithelial cancer cells depends on alpha1-4 galactosyltransferase-mediated glycosphingolipids (2018), Cancer Res., 78, 2952-2965 .
[Kaczmarek 2016b] Kaczmarek, R.; Mikolajewicz, K.; Szymczak, K.; Duk, M.; Majorczyk, E.; Krop-Watorek, A.; Buczkowska, A.; Czerwinski, M. Evaluation of an amino acid residue critical for the specificity and activity of human Gb3/CD77 synthase (2016), Glycoconj. J., 33, 963-973 .
[Lv 2019] Lv, X.; Chen, Y.; Luo, Y.; Li, L.; Wang, H. The synonymous 903C>G mutation in the alpha 1,4-galactosyltransferase gene in a Chinese woman with habitual abortion A case report (2019), Medicine (Baltimore), 98, e16361 .
[Kaczmarek 2018] Kaczmarek, R.; Szymczak-Kulus, K.; Bereznicka, A.; Mikolajczyk, K.; Duk, M.; Majorczyk, E.; Krop-Watorek, A.; Klausa, E.; Skowronska, J.; Michalewska, B.; Brojer, E.; Czerwinski, M. Single nucleotide polymorphisms in A4GALT spur extra products of the human Gb3/CD77 synthase and underlie the P1PK blood group system (2018), PLoS ONE, 13, e0196627 .